Reaction: PMF (MNXM01) [side 1] + N(6)-(D-psicosyl)-L-lysine (MNXM6409) [side 1] = PMF (MNXM01) [side 2] + N(6)-(D-psicosyl)-L-lysine (MNXM6409) [side 2]
Mass and charge balanced. Transport between compartments.

The same reaction in each source database:
- BiGG: H+ [cytosol] + Psicoselysine [cytosol] = H+ [periplasm] + Psicoselysine [periplasm]
- ModelSEED: H+ [outside] + psicoselysine [outside] = H+ [inside] + psicoselysine [inside]

Names: Psicoselysine transport via proton symport (periplasm); psicoselysine transport via proton symport (periplasm); PSCLYSt2pp; psicoselysine transport via proton symport

Source identifiers: BiGG PSCLYSt2pp, ModelSEED rxn09195
MetaNetX MNXR103227
